EC 5.1.3.7: UDP-N-acetylglucosamine 4-epimerase (BRENDA) (part 1 of 2)
Reaction: UDP-N-acetyl-alpha-D-glucosamine = UDP-N-acetyl-alpha-D-galactosamine
Class: Isomerases > Racemases and epimerases > Acting on carbohydrates and derivatives
Synonyms: Epimerase, uridine diphosphoacetylglucosamine, GalE, GNE, Gne epimerase, UAE, UDP acetylglucosamine epimerase, UDP-GalNAc 4-epimerase, UDP-Glc(NAc) 4-epimerase, UDP-GlcNAc epimerase, UDP-GlcNAc/Glc 4-epimerase, UDP-hexose 4-epimerase, UDP-N-acetylglucosamine 4'-epimerase, UDP-N-acetylglucosamine 4-epimerase, UDP-N-acetylglucosamine-4'-epimerase, Uridine 5'-diphospho-N-acetylglucosamine-4-epimerase, Uridine diphosphate N-acetylglucosamine-4-epimerase, Uridine diphosphoacetylglucosamine epimerase, WbgU, WbPP
BRENDA pathways: degradation of hexoses
KEGG pathways: Amino sugar and nucleotide sugar metabolism; Galactose metabolism
MetaCyc pathways: D-galactose degradation I (Leloir pathway); D-galactose detoxification; UDP-N-acetyl-D-galactosamine biosynthesis I; UDP-N-acetyl-D-galactosamine biosynthesis II; UDP-alpha-D-galactose biosynthesis; colanic acid building blocks biosynthesis; mycolyl-arabinogalactan-peptidoglycan complex biosynthesis; stachyose degradation; superpathway of UDP-glucose-derived O-antigen building blocks biosynthesis; teichuronic acid biosynthesis (B. subtilis 168)

Protein:
- Priestia megaterium, Cricetulus griseus, Bacillus subtilis, Sus scrofa, Homo sapiens, Physarum polycephalum, Gallus gallus, Giardia intestinalis, Rattus norvegicus, Pseudomonas aeruginosa, Thermus thermophilus, Marinithermus hydrothermalis [Nishikawa 1986, Kingsley 1986, Yamamoto 1985, Piller 1982, Yamamoto 1981, Glowacka 1978, Hiatt 1974, Davidson 1966, Glaser 1959, Macechko 1992, Hutton 1987, Kosaka 1994, Winans 2002, Demendi 2005, Niou 2009, Beerens 2013]
- LY03 and Sfi20; Streptococcus thermophilus [Degeest 2001]
- NCTC 11168; Campylobacter jejuni [Bernatchez 2005]
- galE-like gene gne in the OPS gene cluster, and gene galE in the gal operon; Yersinia enterocolitica, Yersinia enterocolitica O:8 [Cunneen 2013]
- gene GNE; Escherichia coli O157 [Cunneen 2013]
- gene GNE; gene gne2; Escherichia coli [Cunneen 2013]
- gene gne2; Escherichia coli O86 [Cunneen 2013]
- gene wbgU; Escherichia coli [Bhatt 2011b]
- genes gne1 and gne2; Yersinia pseudotuberculosis, Yersinia pseudotuberculosis O6 and O7 [Cunneen 2013]
- serotype O6; Pseudomonas aeruginosa [Creuzenet 2000, Ishiyama 2004]
- strain 168/W23, and 4 mutants carrying a gneA marker devoid of epimerase activity; Bacillus subtilis [Estrela 1991]
- strain JCM 10545; no activity in Sulfolobus tokodaii [Dadashipour 2018]
- GALE (Q14376); Homo sapiens [Wen 2014]
- galE-2 (A0A0H2URG4); Streptococcus pneumoniae, Streptococcus pneumoniae ATCC BAA-334 / TIGR4 [Chen 2018]
- kfoA (Q8L0V2); Escherichia coli, Escherichia coli ATCC 23502 / K4 [Zhu 2018]
- Q7MH46 (biotype 2 serovar E, isoform Gne); Vibrio vulnificus [Valiente 2008]
- Q81JK4; Bacillus anthracis [Dong 2009]
- TM_0509 (Q9WYX9); Thermotoga maritima, Thermotoga maritima ATCC 43589 / MSB8 / DSM 3109 / JCM 10099, Thermotoga maritima DSM 3109 [Shin 2015]
- UAE (Q868I5); Giardia intestinalis [Lopez 2007]
- wbgU (Q7BJX9); Plesiomonas shigelloides [Beerens 2015]
- wbgU (Q7BJX9) (O17 Q7BJX9); Plesiomonas shigelloides [Bhatt 2011a]
- wbpP (Q8KN66); Pseudomonas aeruginosa [Beerens 2015]

Reaction and mechanism:
- UDP-N-acetyl-alpha-D-glucosamine = UDP-N-acetyl-alpha-D-galactosamine (reaction mechanism of KfoA); Escherichia coli [Zhu 2018]

Natural substrates and products:
- Thermus thermophilus HB8 show dual functions for catalyzing conversion of UDP-D-glucose to UDP-D-galactose and between their N-acetylated forms; Thermus thermophilus [Niou 2009]
- UDP-N-acetylglucosamine 4-epimerase increases during spherulation, a process that involves the synthesis of galactosamine walls; Physarum polycephalum [Hiatt 1974]
- enzyme regulates gastric mucous aminosugar metabolism; Rattus norvegicus [Kosaka 1994]
- the deficiency in UDP-N-acetylglucosamine 4-epimerase accounts for all glycosylation defects observed in lslD cells, including production of abnormal LDL receptors; Cricetulus griseus [Kingsley 1986]
- the enzyme plays an important role in the outer coat synthesis in the later sporulation stage; Priestia megaterium [Nishikawa 1986]
- the gene encodes a bifunctional enzyme with both UDP-GlcNAc 4-epimerase and UDP-Glc 4-epimerase activities and that no other annotated UDP-Glc 4-epimerase gene encodes a UDP-GlcNAc 4-epimerase; Bacillus anthracis [Dong 2009]
- UDP-D-glucose <=> UDP-D-galactose (the enzyme provides Gal and galNAc residues for the synthesis of the cell-surface carbohydrates in Campylobacter jejuni NCTC 11168); Campylobacter jejuni [Bernatchez 2005]
- UDP-glucose <=> UDP-galactose; Homo sapiens [Wen 2014]
- UDP-N-acetyl-alpha-D-glucosamine -> UDP-N-acetyl-alpha-D-galactosamine; Marinithermus hydrothermalis, Escherichia coli [Beerens 2013, Bhatt 2011b]
- UDP-N-acetyl-alpha-D-glucosamine <=> UDP-N-acetyl-alpha-D-galactosamine; Escherichia coli, Yersinia pseudotuberculosis, Yersinia enterocolitica, Escherichia coli O157, Yersinia enterocolitica O:8, Escherichia coli O86, Yersinia pseudotuberculosis O6 and O7, Escherichia coli ATCC 23502 / K4, Thermotoga maritima, Homo sapiens, Streptococcus pneumoniae, Streptococcus pneumoniae ATCC BAA-334 / TIGR4, Plesiomonas shigelloides, Pseudomonas aeruginosa [Cunneen 2013, Zhu 2018, Shin 2015, Wen 2014, Chen 2018, Beerens 2015]
- UDP-N-acetyl-D-glucosamine -> UDP-N-acetyl-D-galactosamine (the enzyme is responsible for the presence of N-acetylgalactosamine in the exopolysaccharide repeating units of both strains, LY03 and Sfi20); Streptococcus thermophilus [Degeest 2001]
- UDP-N-acetyl-D-glucosamine <=> UDP-N-acetyl-D-galactosamine (the enzyme provides Gal and galNAc residues for the synthesis of the cell-surface carbohydrates in Campylobacter jejuni NCTC 11168); Campylobacter jejuni [Bernatchez 2005]
- UDP-N-acetylgalactosamine <=> UDP-N-acetylglucosamine; Bacillus anthracis [Dong 2009]
- UDP-N-acetylgalactosamine <=> UDP-N-acetylglucosamine (GalE epimerizes UDP-N-acetylgalactosamine in a dose-dependent manner); Thermus thermophilus [Niou 2009]
- UDP-N-acetylglucosamine <=> UDP-N-acetylgalactosamine; Giardia intestinalis [Lopez 2007]

Substrates and products:
- enzyme TMGalE also has high activity for epimerization of UDP-Gal to UDP-Glc, EC 5.1.3.2. The catalytic efficiency (kcat/Km) for UDP-Gal is approximately 1.2 times higher than that for UDP-Glc, indicating that this enzyme might have a preference for UDP-Gal over UDP-Glc. The catalytic efficiencies of TMGalE for UDP-GalNAc and UDP-GlcNAc are approximately 25fold and 10fold higher than those for UDP-Gal and UDP-Glc, respectively; Thermotoga maritima [Shin 2015]
- substrate specificity of KfoA, overview. KfoA epimerizes both acetylated and non-acetylated (UDP-Glc) substrates, EC 5.1.3.2, but its kcat/Km value for UDP-GlcNAc is approximately 1300fold that for UDP-Glc. Recombinant KfoA showes a strong preference for acetylated substrates in vitro. Coupling of K4 chondroitin polymerase (KfoC) and KfoA to determine the activity of UDP-GlcNAc 4-epimerase; Escherichia coli, Escherichia coli ATCC 23502 / K4 [Zhu 2018]
- the enzyme is active on both acetylated and non-acetylated UDP-hexoses, see for EC 5.1.3.2; Marinithermus hydrothermalis [Beerens 2013]
- the group 3 epimerase WbpP from Pseudomonas aeruginosa is very specific for N-acetylated substrates; Pseudomonas aeruginosa [Beerens 2015]
- two genes, galEsp1 and galEsp2, are responsible for galactose metabolism in pathogenic Streptococcus pneumoniae TIGR4. Both GalESp1 and GalESp2 catalyze the epimerization of UDP-Glc/UDP-Gal, EC 5.1.3.2, but only GalESp2 catalyzes the epimerization of UDP-GlcNAc/UDP-GalNAc. Enzyme GalESp2 has a 3fold higher epimerase activity toward UDP-Glc/UDP-Gal than GalESp1. GalESp2 can convert both UDP-Glc/UDP-Gal and UDP-GlcNAc/UDP-GalNAc with conversion ratios of 29% and 28% for the UDP-Glc and UDP-GlcNAc substrates; Streptococcus pneumoniae, Streptococcus pneumoniae ATCC BAA-334 / TIGR4 [Chen 2018]
- UDP-alpha-D-galactose <=> UDP-alpha-D-glucose; Thermotoga maritima [Shin 2015]
- UDP-alpha-D-glucose <=> UDP-alpha-D-galactose (epimerization at 36.2% compared to the activity with UDP-alpha-D-galactose); Thermotoga maritima [Shin 2015]
- UDP-D-glucose <=> UDP-D-galactose; Pseudomonas aeruginosa, Campylobacter jejuni [Demendi 2005, Bernatchez 2005]
- UDP-D-glucose <=> UDP-D-galactose (the achieved reasonable conversion rates the amount of enzyme used is increased 200fold comparted to UDP-N-acetyl-D-glucosamine as substrate. Substrate conversions reach 20% for UDP-Glc and 65% for UDP-Gal); Pseudomonas aeruginosa [Creuzenet 2000]
- UDP-D-glucose <=> UDP-D-galactose (unlike the wild-type enzyme the mutant enzyme is more efficient in catalyzing the reaction with the non-acetylated hexoses UDP-Glc and UDP-Gal than in catalyzing epimerization of UDP-N-acetyl-D-glucosamine and UDP-N-acetyl-D-galactosamine); Pseudomonas aeruginosa [Ishiyama 2004]
- UDP-GlcNAc <=> O17 UDP-GalNAc; Plesiomonas shigelloides [Bhatt 2011a]
- UDP-GlcNAc <=> UDP-GalNAc; Plesiomonas shigelloides [Bhatt 2011a]
- UDP-glucose <=> UDP-galactose; Escherichia coli, Escherichia coli ATCC 23502 / K4 [Zhu 2018]
- UDP-N-acetyl-alpha-D-galactosamine <=> UDP-N-acetyl-alpha-D-glucosamine (epimerization at 48.5% compared to the activity with UDP-alpha-D-galactose); Thermotoga maritima [Shin 2015]
- UDP-N-acetyl-alpha-D-glucosamine <=> UDP-N-acetyl-alpha-D-galactosamine (epimerization at 25.3% compared to the activity with UDP-alpha-D-galactose); Thermotoga maritima [Shin 2015]
- UDP-N-acetyl-D-glucosamine -> UDP-N-acetyl-D-galactosamine; Priestia megaterium, Cricetulus griseus, Bacillus subtilis, Sus scrofa, Physarum polycephalum, Gallus gallus, Rattus norvegicus, Streptococcus thermophilus [Nishikawa 1986, Kingsley 1986, Yamamoto 1985, Piller 1982, Yamamoto 1981, Hiatt 1974, Davidson 1966, Glaser 1959, Estrela 1991, Hutton 1987, Kosaka 1994, Degeest 2001]
- UDP-N-acetyl-D-glucosamine -> UDP-N-acetyl-D-galactosamine (r); Homo sapiens, Giardia intestinalis, Giardia intestinalis MR4 [Glowacka 1978, Macechko 1992]
- UDP-N-acetyl-D-glucosamine <=> UDP-N-acetyl-D-galactosamine; Pseudomonas aeruginosa, Campylobacter jejuni, Vibrio vulnificus [Demendi 2005, Bernatchez 2005, Valiente 2008]
- UDP-N-acetyl-D-glucosamine <=> UDP-N-acetyl-D-galactosamine (equilibrium reaction resulting in a 70:30 ratio of UDP-GlcNAc to UDP-GalNAc, irrespective of the initial substrate); Pseudomonas aeruginosa [Creuzenet 2000]
- UDP-N-acetyl-D-glucosamine <=> UDP-N-acetyl-D-galactosamine (wild-type enzyme is more efficient in catalyzing epimerization of UDP-N-acetyl-D-glucosamine and UDP-N-acetyl-D-galactosamine than in catalyzing the epimerization of UDP-glucose and UDP-galactose); Pseudomonas aeruginosa [Ishiyama 2004]

Cofactors:
- NAD+; Pseudomonas aeruginosa, Plesiomonas shigelloides, Escherichia coli [Ishiyama 2004, Bhatt 2011a, Bhatt 2011b, Zhu 2018, Beerens 2015]
- NAD+ (enzyme-bound, exogenous NAD+ does not appear to be a strong activator of enzyme activity, there is no significant difference in enzyme activity regardless of the presence and absence of NAD+); Thermotoga maritima [Shin 2015]
- NAD+ (highly stimulated by small amounts, Km: 0.13 mM); Bacillus subtilis [Yamamoto 1985]
- NAD+ (most potent activator); Homo sapiens [Glowacka 1978]
- NAD+ (required); Gallus gallus [Davidson 1966]
- NAD+ (the N-terminal domain harbors the conserved sequence GxxGxxG forming a modified Rossmann-fold involved in binding of the cofactor NAD+); Streptococcus pneumoniae [Chen 2018]
- NAD+ (tight binding to protein during its synthesis); Pseudomonas aeruginosa [Creuzenet 2000]
- NADH; Plesiomonas shigelloides, Escherichia coli [Bhatt 2011a, Bhatt 2011b]
- NADH (stimulates to a lesser gegree than NAD+); Homo sapiens [Glowacka 1978]
- NADH (tight binding to protein during its synthesis); Pseudomonas aeruginosa [Creuzenet 2000]
- NADP+ (stimulates to a lesser degree than NAD+); Homo sapiens [Glowacka 1978]
- NADPH (stimulates to a lesser degree than NAD+); Homo sapiens [Glowacka 1978]

Metals and ions:
- activity is independent of divalent metal; Pseudomonas aeruginosa [Creuzenet 2000]
- the enzyme is not specifically dependent on divalent metal ions for its catalytic activity, negligible effects by Co2+, Mn2+, Mg2+, Zn2+, Ca2+, Cu2+, Fe2+, or Ni2+; Thermotoga maritima [Shin 2015]
- Ca2+ (stimulates); Bacillus subtilis [Yamamoto 1985]
- Co2+ (stimulates); Bacillus subtilis [Yamamoto 1985]
- Mg2+ (maximal stimulation at 2 mM); Bacillus subtilis [Glaser 1959]
- Mg2+ (slight inhibition above 0.1 mM); Bacillus subtilis [Glaser 1959]
- Mg2+ (stimulates); Bacillus subtilis [Yamamoto 1985, Glaser 1959]
- Mn2+ (stimulates); Bacillus subtilis [Yamamoto 1985]

Activators (+):
- 5-[2-(Diethylamino)ethyl]amino-5,11-dihydro[1]benzoxepino[3,4-b]pyridine trihydrochloride (stimulates); Rattus norvegicus [Kosaka 1994]

Inhibitors (-):
- 5'-{(E)-[(6-bromo-2-hydroxynaphthalen-1-yl)methylidene]amino}-5'-deoxyuridine (IC50: 0.025 mM, specific for UDP-GlcNAc 4-epimerase, powerful reagent for reversible inhibition of O-linked glycosylation); Homo sapiens [Winans 2002]
- Cu2+; Bacillus subtilis [Yamamoto 1985]
- glucosamine (competitive with UDP-N-acetylglucosamine); Bacillus subtilis [Yamamoto 1985]
- HgCl2; Bacillus subtilis [Yamamoto 1985]
- iodoacetate; Bacillus subtilis [Yamamoto 1985]
- Mg2+ (slight inhibition at 0.1 mM); Bacillus subtilis [Glaser 1959]
- NEM; Bacillus subtilis [Yamamoto 1985]
- PCMB; Bacillus subtilis [Yamamoto 1985]
- Zn2+; Bacillus subtilis [Yamamoto 1985]

Ki:
- 0.011 mM for 5'-{(E)-[(6-bromo-2-hydroxynaphthalen-1-yl)methylidene]amino}-5'-deoxyuridine; Homo sapiens [Winans 2002]

IC50:
- 0.025 mM for 5'-{(E)-[(6-bromo-2-hydroxynaphthalen-1-yl)methylidene]amino}-5'-deoxyuridine (IC50: 0.025 mM, specific for UDP-GlcNAc 4-epimerase, powerful reagent for reversible inhibition of O-linked glycosylation); Homo sapiens [Winans 2002]

KM:
- Michaelis-Menten kinetics; Thermotoga maritima [Shin 2015]
- 0.0011 mM for UDP-N-acetylglucosamine; Giardia intestinalis [Macechko 1992]
- 0.0114 mM for UDP-N-acetylgalactosamine; Giardia intestinalis [Macechko 1992]
- 0.131 mM for UDP-N-acetyl-D-galactosamine (pH 8.0, 37°C); Pseudomonas aeruginosa [Creuzenet 2000]
- 0.137 mM for UDP-N-acetyl-D-glucosamine (pH 8.0, 37°C); Pseudomonas aeruginosa [Creuzenet 2000]
- 0.153 mM for UDP-D-glucose (pH 8.0, 37°C); Pseudomonas aeruginosa [Creuzenet 2000]
- 0.16 mM for UDP-D-galactose (pH 8.0, 37°C); Pseudomonas aeruginosa [Creuzenet 2000]
- 0.519 mM for UDP-N-acetyl-alpha-D-glucosamine (pH 7.5, 45°C, wild-type enzyme); Marinithermus hydrothermalis [Beerens 2013]
- 0.578 mM for UDP-N-acetyl-alpha-D-glucosamine (pH 7.5, 45°C, mutant S116A); Marinithermus hydrothermalis [Beerens 2013]
- 0.78 mM for UDP-D-glucose (MalE-Gne fusion protein); Campylobacter jejuni [Bernatchez 2005]
- 0.784 mM for UDP-D-galactose (MalE-Gne fusion protein); Campylobacter jejuni [Bernatchez 2005]
- 0.85 mM for UDP-GalNAc (Vmax 1.02 mM/min); Giardia intestinalis [Lopez 2007]
- 0.887 mM for UDP-N-acetyl-alpha-D-glucosamine (pH 7.5, 45°C, mutant T117S); Marinithermus hydrothermalis [Beerens 2013]
- 1.06 mM for UDP-N-acetyl-alpha-D-galactosamine (pH 7.0, 80°C); Thermotoga maritima [Shin 2015]
- 1.06 mM for UDP-N-acetyl-alpha-D-glucosamine (recombinant enzyme, pH 7.0, 80°C); Thermotoga maritima [Shin 2015]
- 1.07 mM for UDP-N-acetyl-D-galactosamine (MalE-Gne fusion protein); Campylobacter jejuni [Bernatchez 2005]
- 1.087 mM for UDP-N-acetyl-D-glucosamine (MalE-Gne fusion protein); Campylobacter jejuni [Bernatchez 2005]
- 1.22 mM for UDP-GlcNAc (Vmax 0.59 mM/min); Giardia intestinalis [Lopez 2007]
- 12.9 mM for UDP-alpha-D-glucose (pH 7.0, 80°C); Thermotoga maritima [Shin 2015]
- 2.08 mM for UDP-N-acetyl-alpha-D-glucosamine (pH 7.0, 37°C); Escherichia coli [Zhu 2018]
- 2.4 mM for UDP-N-acetyl-alpha-D-galactosamine (recombinant enzyme, pH 7.0, 80°C); Thermotoga maritima [Shin 2015]
- 2.4 mM for UDP-N-acetyl-alpha-D-glucosamine (pH 7.0, 80°C); Thermotoga maritima [Shin 2015]
- 2.7 mM for UDP-N-acetylglucosamine; Physarum polycephalum [Hiatt 1974]
- 4.21 mM for UDP-glucose (pH 7.0, 37°C); Escherichia coli [Zhu 2018]
- 4.4 mM for UDP-N-acetylglucosamine; Bacillus subtilis [Yamamoto 1985]
- 5.53 mM for UDP-alpha-D-galactose (pH 7.0, 80°C); Thermotoga maritima [Shin 2015]

kcat:
- 0.52 s-1 for UDP-D-glucose (pH 8.0, 37°C); Pseudomonas aeruginosa [Creuzenet 2000]
- 0.58 s-1 for UDP-N-acetyl-alpha-D-glucosamine (pH 7.5, 45°C, wild-type enzyme); Marinithermus hydrothermalis [Beerens 2013]
- 0.83 s-1 for UDP-N-acetyl-alpha-D-glucosamine (pH 7.5, 45°C, mutant T117S); Marinithermus hydrothermalis [Beerens 2013]
- 1 s-1 for UDP-N-acetyl-alpha-D-glucosamine (pH 7.5, 45°C, mutant S116A); Marinithermus hydrothermalis [Beerens 2013]
- 14677 s-1 for UDP-alpha-D-glucose (pH 7.0, 80°C); Thermotoga maritima [Shin 2015]
- 247.9 s-1 for UDP-N-acetyl-D-galactosamine (MalE-Gne fusion protein); Campylobacter jejuni [Bernatchez 2005]
- 27660 s-1 for UDP-N-acetyl-D-glucosamine (pH 8.0, 37°C); Pseudomonas aeruginosa [Creuzenet 2000]
- 27671 s-1 for UDP-N-acetyl-alpha-D-galactosamine (recombinant enzyme, pH 7.0, 80°C); Thermotoga maritima [Shin 2015]
- 27671 s-1 for UDP-N-acetyl-alpha-D-glucosamine (pH 7.0, 80°C); Thermotoga maritima [Shin 2015]
- 27700 s-1 for UDP-N-acetyl-D-glucosamine (pH 8.0, 37°C); Pseudomonas aeruginosa [Creuzenet 2000]
- 290.1 s-1 for UDP-D-galactose (MalE-Gne fusion protein); Campylobacter jejuni [Bernatchez 2005]
- 3.335 s-1 for UDP-glucose (pH 7.0, 37°C); Escherichia coli [Zhu 2018]
- 3.4 s-1 for UDP-D-galactose (pH 8.0, 37°C); Pseudomonas aeruginosa [Creuzenet 2000]
- 36.9 s-1 for UDP-D-galactose (pH 8.0, 37°C); Pseudomonas aeruginosa [Creuzenet 2000]
- 38295 s-1 for UDP-N-acetyl-alpha-D-galactosamine (pH 7.0, 80°C); Thermotoga maritima [Shin 2015]
- 38295 s-1 for UDP-N-acetyl-alpha-D-glucosamine (recombinant enzyme, pH 7.0, 80°C); Thermotoga maritima [Shin 2015]
- 43.5 s-1 for UDP-N-acetyl-alpha-D-glucosamine (pH 7.0, 37°C); Escherichia coli [Zhu 2018]
- 62280 s-1 for UDP-N-acetyl-D-glucosamine (pH 8.0, 37°C); Pseudomonas aeruginosa [Creuzenet 2000]
- 62300 s-1 for UDP-N-acetyl-D-glucosamine (pH 8.0, 37°C); Pseudomonas aeruginosa [Creuzenet 2000]
- 73.95 s-1 for UDP-D-glucose (MalE-Gne fusion protein); Campylobacter jejuni [Bernatchez 2005]
- 7757 s-1 for UDP-alpha-D-galactose (pH 7.0, 80°C); Thermotoga maritima [Shin 2015]
- 82.3 s-1 for UDP-N-acetyl-D-glucosamine (MalE-Gne fusion protein); Campylobacter jejuni [Bernatchez 2005]

kcat/KM:
- 0.93 mM-1 s-1 for UDP-N-acetyl-alpha-D-glucosamine (pH 7.5, 45°C, mutant T117S); Marinithermus hydrothermalis [Beerens 2013]
- 1.11 mM-1 s-1 for UDP-N-acetyl-alpha-D-glucosamine (pH 7.5, 45°C, wild-type enzyme); Marinithermus hydrothermalis [Beerens 2013]
- 1.73 mM-1 s-1 for UDP-N-acetyl-alpha-D-glucosamine (pH 7.5, 45°C, mutant S116A); Marinithermus hydrothermalis [Beerens 2013]
- 1134 mM-1 s-1 for UDP-alpha-D-glucose (pH 7.0, 80°C); Thermotoga maritima [Shin 2015]
- 11465 mM-1 s-1 for UDP-N-acetyl-alpha-D-galactosamine (recombinant enzyme, pH 7.0, 80°C); Thermotoga maritima [Shin 2015]
- 11465 mM-1 s-1 for UDP-N-acetyl-alpha-D-glucosamine (pH 7.0, 80°C); Thermotoga maritima [Shin 2015]
- 1406 mM-1 s-1 for UDP-alpha-D-galactose (pH 7.0, 80°C); Thermotoga maritima [Shin 2015]
- 36120 mM-1 s-1 for UDP-N-acetyl-alpha-D-galactosamine (pH 7.0, 80°C); Thermotoga maritima [Shin 2015]
- 36120 mM-1 s-1 for UDP-N-acetyl-alpha-D-glucosamine (recombinant enzyme, pH 7.0, 80°C); Thermotoga maritima [Shin 2015]

Specific activity:
- 0.0119 µmol/min/mg (growth on D-galactose as sole carbon source); Vibrio vulnificus [Valiente 2008]
- 0.0185 µmol/min/mg (purified recombinant enzyme GalESp2, pH 8.0, 37°C, substrate UDP-GlcNAc); Streptococcus pneumoniae [Chen 2018]
- 0.0206 µmol/min/mg (growth on D-glucose as sole carbon source); Vibrio vulnificus [Valiente 2008]
- 48.7 µmol/min/mg (purified recombinant enzyme, pH 7.0.80°C, substrate UDP-N-acetyl-glucosamine); Thermotoga maritima [Shin 2015]
- 565 µmol/min/mg; Bacillus subtilis [Yamamoto 1985]
- 7.09 µmol/min/mg; Priestia megaterium [Nishikawa 1986]
- 93.7 µmol/min/mg (purified recombinant enzyme, pH 7.0.80°C, substrate UDP-N-acetyl-galactosamine); Thermotoga maritima [Shin 2015]

Function:
- dinucleotide-binding pocket in the active site, and conformational changes in the active site of TMGalE, ligand binding sites of TMGalE in complex with NAD+and UDP-Glc; Thermotoga maritima [Shin 2015]
- enzyme structure and substrate specificity, comparison of the hexagonal box model of sugar-binding pockeets of several UDP-sugar 4-epimerases. Importance and flexibility of the hydrogen bond network; Plesiomonas shigelloides [Beerens 2015]
- enzyme structure and substrate specificity, structure-function relationship, overview. Comparison of the hexagonal box model of sugar-binding pockeets of several UDP-sugar 4-epimerases. Importance and flexibility of the hydrogen bond network. Structural characterization of WbpP in the presence of both substrates, modeling of the substrate-binding pocket represented as a hexagonal-shaped box with the bottom formed by the nicotinamide ring of the cofactor and an open top to accommodate the ring-flipping movement during catalysis. Three of the six walls of the hexagonal box are formed by highly conserved residues: Ser142, Tyr166 and Asn195 in WbpP. The other three walls (Gly102, Ala209 and Ser306 for WbpP) have been proposed to be key determinants for substrate specificity, overview. The so-called gatekeeper wall is occupied by a bulky residue (Tyr299) in Escherichia coli GalE, which is unable to catalyse the epimerization of acetylated substrates, whereas enzymes with a smaller residue are able to convert acetylated substrates; Pseudomonas aeruginosa [Beerens 2015]
- modeling of specific substrate recognition by UDP-GalNAc 4-epimerases based on mutational analysis and structure, overview; Escherichia coli [Bhatt 2011b]
- residue Ser301, located near the UDP-GlcNAc binding pocket, plays an important role in the determination of the conversion ratio of UDP-GlcNAc to UDP-GalNAc by KfoA. Structural modeling of KfoA constructed based on the crystal structure of human GalE (PDB ID 1HZJ), a model member of group 2. The model of KfoA contains the conserved motif necessary for enzymatic activity and one characteristic Rossmann fold scaffold sequence. The modified Rossmann fold of seven strands of parallel beta-sheet flanked on either side by alpha-helices is located in the N-terminal domain and is believed to be involved in cofactor binding. The C-terminal portion is composed of six beta-strands and five alpha-helices and involved in UDP-GlcNAc binding; Escherichia coli [Zhu 2018]
- structure homology modeling, overview. The Marinithermus enzyme makes use of a TxnYx3K catalytic triad rather than the usual SxnYx3K triad. The enzyme's catalytic triad contains a threonine residue (Thr117) instead of the usual serine, the gatekeeper residue is responsible for the substrate specificity, the two consecutive glycine residues, Gly118 and Gly119, are a unique feature of GalE enzymes from Thermus species and important for activity as well as affinity; Marinithermus hydrothermalis [Beerens 2013]
- the Lys86 residue plays a critical role in the activity and substrate specificity of GalESp2; Streptococcus pneumoniae [Chen 2018]
- evolution (Gne epimerases, excluding enzymes active on UDP-N-acetylgalactosaminuronic acid and undecaprenyl diphosphate-N-acetylgalactosamine, named GnaB or Gnu, are in the same clade as the GalE 4-epimerases for interconversion of UDP-glucose and UDP-galactose, phylogenetic analysis, overview); Escherichia coli, Yersinia pseudotuberculosis, Yersinia enterocolitica [Cunneen 2013]
- evolution (KfoA shows a high degree of identity with members of GalE group 2); Escherichia coli [Zhu 2018]
- evolution (UDP-Gal 4-epimerases and the other GalE-like UDP-sugar 4-epimerases belong to the short-chain dehydrogenase/reductase (SDR) superfamily of proteins. Classification of UDP-hexose 4-epimerases into three groups with distinct substrate promiscuity. Group 1 contains the 4-epimerases that exhibit a strong preference for non-acetylated substrates (such as Escherichia coli enzyme eGalE), group 2 members can epimerize both non-acetylated and N-acetylated substrates equally well (such as the human enzyme hGalE), and group 3 epimerases are very specific for N-acetylated substrates (like the WbpP from Pseudomonas aeruginosa). The enzyme from Pleisomonas shigelloides is a group 3 epimerase. The model of the '297-308 belt' is proposed to determine substrate specificity in group 3 members. The belts conformation supports (i) the formation of a hydrophobic cluster that interacts with the methyl group of the N-acetyl moiety, (ii) a correct positioning of the Asn195, and (iii) orients the substrate so the GlcNAc moiety will form hydrogen bonds with Ser143 and Ser144. Due to this belt and the resulting hydrogen bond network, the group 3 members have a distinct conformation at this region whereas the conformation of group 1 and group 2 enzymes is very similar); Plesiomonas shigelloides [Beerens 2015]
- evolution (UDP-Gal 4-epimerases and the other GalE-like UDP-sugar 4-epimerases belong to the short-chain dehydrogenase/reductase (SDR) superfamily of proteins. Classification of UDP-hexose 4-epimerases into three groups with distinct substrate promiscuity. Group 1 contains the 4-epimerases that exhibit a strong preference for non-acetylated substrates (such as Escherichia coli enzyme eGalE), group 2 members can epimerize both non-acetylated and N-acetylated substrates equally well (such as the human enzyme hGalE), and group 3 epimerases are very specific for N-acetylated substrates (like the WbpP from Pseudomonas aeruginosa). The model of the '297-308 belt' is proposed to determine substrate specificity in group 3 members. The belts conformation supports (i) the formation of a hydrophobic cluster that interacts with the methyl group of the N-acetyl moiety, (ii) a correct positioning of the Asn195, and (iii) orients the substrate so the GlcNAc moiety will form hydrogen bonds with Ser143 and Ser144. Due to this belt and the resulting hydrogen bond network, the group 3 members have a distinct conformation at this region whereas the conformation of group 1 and group 2 enzymes is very similar); Pseudomonas aeruginosa [Beerens 2015]
- evolution (UDP-hexose 4-epimerases belong to the superfamily of short-chain dehydrogenase/reductase group 2, which typically show a two-domain structure); Marinithermus hydrothermalis [Beerens 2013]
- evolution (UDP-hexose 4-epimerases belong to the superfamily of short-chain dehydrogenase/reductase group 3); Escherichia coli [Bhatt 2011b]
- evolution (UDP-hexose 4-epimerases belong to the superfamily of short-chain/reductase having two-domain structure. The N-terminal domain with conserved sequence GxxGxxG forms a modified Rossmann-fold and is involved in binding of the cofactor NAD+, whereas a smaller domain with conserved sequence YxxxK is involved in substrate binding. Both functional motifs conserved in the SDR superfamily members are identified in GalESp1 and GalESp2. Based on its substrate specificity, GalEs can be divided into three groups. Group 1 epimerases strongly prefer non-acetylated substrates (UDP-Glc/Gal), with a corresponding Y300 residue. Group 2 epimerases can epimerize both acetylated (UDP-GlcNAc/GalNAc) and non-acetylated substrates. Group 3 epimerases show a strong preference for acetylated substrates with a corresponding G86 residue. GalESp2 is a group 2 enzyme, GalE enzymes belonging to group 2 contain KSYNNC); Streptococcus pneumoniae [Chen 2018]
- malfunction (silencing GALE gene with specific siRNAs results in a markedly inhibition of proteoglycans (PGs)synthesis in human articular chondrocytes. GALE protein levels are also decreased in both human osteoarthritis cartilage, thus leading to losses of PGs contents. GALE inhibition might contribute to osteoarthritis progress. Mutations of gene GALE in humans results in an inherited metabolic disease, the type III galactosemia); Homo sapiens [Wen 2014]
- malfunction (the S306Y mutation allows a switch from group 2 to group 1 and forms steric clashes between the group 3 epimerases and their substrates, which results in the observed loss of activity); Plesiomonas shigelloides [Beerens 2015]
- malfunction (the S306Y mutation allows a switch from group 2 to group 1 and forms steric clashes between the group 3 epimerases and their substrates,which results in the observed loss of activity); Pseudomonas aeruginosa [Beerens 2015]
- metabolism (the enzyme is involved in D-galactose metabolism); Thermotoga maritima [Shin 2015]
- metabolism the enzyme is involved in biosynthetic pathway of the glycan 2-deoxy-L-altruronic acid that is found in the lipopolysaccharide of Pleisomonas shigelloides; Plesiomonas shigelloides [Bhatt 2011a]
- physiological function (KfoA, encoded by a gene from region 2 of the K4 capsular gene cluster, shows high homology to the UDP-glucose-4-epimerase (GalE) from Escherichia coli. KfoA is reputed to be responsible for uridine 5'-diphosphate-N-acetylgalactosamine (UDP-GalNAc) supply for K4CP biosynthesis in vivo. KfoA is a higher efficiency UDP-GalNAc provider than GalE, supported by a coupled assay developed based on the donor-acceptor combination specificity of Escherichia coli K4 chondroitin polymerase (KfoC). KfoA has a higher affinity for UDP-GlcNAc than GalE, EC 5.1.3.2); Escherichia coli [Zhu 2018]
- physiological function (UDP-galactose 4-epimerase (GalE) catalyzes the interconversion of UDP-glucose (UDP-Glc) and UDP-galactose (UDP-Gal), which is a pivotal step in the Leloir pathway for D-galactose metabolism); Thermotoga maritima [Shin 2015]

References:
[Nishikawa 1986] Nishikawa, J.; Iwawaki, H.; Takubo, Y.; Nishihara, T.; Kondo, M. Appearance of uridine 5'-diphospho-N-acetylglucosamine-4-epimerase during sporulation of Bacillus megaterium (1986), Microbiol. Immunol., 30, 1085-1093.
[Kingsley 1986] Kingsley, D.M.; Kozarsky, K.F.; Hobbie, L.; Krieger, M. Reversible defects in O-linked glycosylation and LDL receptor expression in a UDP-Gal/UDP-GalNAc 4-epimerase deficient mutant (1986), Cell, 44, 749-759.
[Yamamoto 1985] Yamamoto, K.; Kondo, Y.; Kumagai, H.; Tochikura, T. Purification and some properties of UDP-N-acetylglucosamine 4-epimerase from Bacillus subtilis (1985), Agric. Biol. Chem., 49, 603-609.
[Piller 1982] Piller, F.; Eckhardt, A.E.; Hill, R.L. The preparation of UDP-N-acetylgalactosamine from UDP-N-acetylglucosamine employing UDP-N-acetylglucosamine-4-epimerase (1982), Anal. Biochem., 127, 171-177.
[Yamamoto 1981] Yamamoto, K.; Kawai, H.; Tochikura, T. Preparation of uridine diphosphate-N-acetylgalactosamine from uridine diphosphate-N-acetylglucosamine by using microbial enzymes (1981), Appl. Environ. Microbiol., 41, 392-395.
[Glowacka 1978] Glowacka, D.; Zwierz, K.; Gindzienski, A.; Galasinski, W. The metabolism of UDP-N-acetyl-D-glucosamine in the human gastric mucous membrane. II. The activity of UDP-N-acetylglucosamine 4-epimerase (E.C. 5.1.3.7) (1978), Biochem. Med., 19, 202-210.
[Hiatt 1974] Hiatt, W.R.; Whiteley, H.R. Activity of uridine diphosphate N-acetylglucosamine-4-epimerase during spherulation of Physarum polycephalum (1974), J. Bacteriol., 118, 761-763.
[Davidson 1966] Davidson, E.A. UDP-N-acetyl-D-glucosamine 4-epimerase (1966), Methods Enzymol., 8, 277-281.
[Glaser 1959] Glaser, L. The biosynthesis of N-acetylgalactosamine (1959), J. Biol. Chem., 234, 2801-2805.
[Estrela 1991] Estrela, A.I.; Pooley, H.M.; de Lencastre, H.; Karamata, D. Genetic and biochemical characterization of Bacillus subtilis 168 mutants specifically blocked in the synthesis of the teichoic acid poly(3-O-beta-D-glucopyranosyl-N-acetylgalactosamine 1-phosphate): gneA, a new locus, is associated with UDP-N-acetylglucosamine 4-epimerase activity (1991), J. Gen. Microbiol., 137, 943-950.
[Macechko 1992] Macechko, P.T.; Steimle, P.A.; Lindmark, D.G.; Erlandsen, S.L.; Jarroll, E.L. Galactosamine-synthesizing enzymes are induced when Giardia encysts (1992), Mol. Biochem. Parasitol., 56, 301-310.
[Hutton 1987] Hutton, C.W.; Corfield, A.P.; Clamp, J.R.; Dieppe, P.A. The gut in the acute response: changes in colonic and hepatic enzyme activity in response to dermal inflammation in the rat (1987), Clin. Sci., 73, 165-169.
[Kosaka 1994] Kosaka, N.; Tanaka, H.; Ishii, A.; Shuto, K. Effect of 5-[2-(diethylamino)ethyl]amino-5,11-dihydro[1]benzoxepino[3,4-b]pyridine trihydrochloride (KW-5805) on the biosynthesis of rat gastric mucus (1994), Nippon Yakurigaku Zasshi, 104, 459-468.
[Degeest 2001] Degeest, B.; Vaningelgem, F.; Laws, A.P.; De Vuyst, L. UDP-N-acetylglucosamine 4-epimerase activity indicates the presence of N-acetylgalactosamine in exopolysaccharides of Streptococcus thermophilus strains (2001), Appl. Environ. Microbiol., 67, 3976-3984.
[Winans 2002] Winans, K.A.; Bertozzi, C.R. An inhibitor of the human UDP-GlcNAc 4-epimerase identified from a uridine-based library: a strategy to inhibit O-linked glycosylation (2002), Chem. Biol., 9, 113-129.
[Creuzenet 2000] Creuzenet, C.; Belanger, M.; Wakarchuk, W.W.; Lam, J.S. Expression, purification, and biochemical characterization of WbpP, a new UDP-GlcNAc C4 epimerase from Pseudomonas aeruginosa serotype O6 (2000), J. Biol. Chem., 275, 19060-19067.
[Demendi 2005] Demendi, M.; Ishiyama, N.; Lam, J.S.; Berghuis, A.M.; Creuzenet, C. Towards a better understanding of the substrate specificity of the UDP-N-acetylglucosamine C4 epimerase WbpP (2005), Biochem. J., 389, 173-180.
[Ishiyama 2004] Ishiyama, N.; Creuzenet, C.; Lam, J.S.; Berghuis, A.M. Crystal structure of WbpP, a genuine UDP-N-acetylglucosamine 4-epimerase from Pseudomonas aeruginosa: substrate specificity in udp-hexose 4-epimerases (2004), J. Biol. Chem., 279, 22635-22642.
[Bernatchez 2005] Bernatchez, S.; Szymanski, C.M.; Ishiyama, N.; Li, J.; Jarrell, H.C.; Lau, P.C.; Berghuis, A.M.; Young, N.M.; Wakarchuk, W.W. A single bifunctional UDP-GlcNAc/Glc 4-epimerase supports the synthesis of three cell surface glycoconjugates in Campylobacter jejuni (2005), J. Biol. Chem., 280, 4792-4802.
[Lopez 2007] Lopez, A.B.; Sener, K.; Trosien, J.; Jarroll, E.L.; van Keulen, H. UDP-N-acetylglucosamine 4-epimerase from the intestinal protozoan Giardia intestinalis lacks UDP-glucose 4-epimerase activity (2007), J. Eukaryot. Microbiol., 54, 154-160.
[Valiente 2008] Valiente, E.; Jimenez, N.; Merino, S.; Tomas, J.M.; Amaro, C. Vibrio vulnificus biotype 2 serovar E gne but not galE is essential for lipopolysaccharide biosynthesis and virulence (2008), Infect. Immun., 76, 1628-1638.
[Niou 2009] Niou, Y.K.; Wu, W.L.; Lin, L.C.; Yu, M.S.; Shu, H.Y.; Yang, H.H.; Lin, G.H. Role of galE on biofilm formation by Thermus spp. (2009), Biochem. Biophys. Res. Commun., 390, 313-318.
[Dong 2009] Dong, S.; Chesnokova, O.N.; Turnbough, C.L.; Pritchard, D.G. Identification of the UDP-N-acetylglucosamine 4-epimerase involved in exosporium protein glycosylation in Bacillus anthracis (2009), J. Bacteriol., 191, 7094-7101.
[Bhatt 2011a] Bhatt, V.S.; Guo, C.Y.; Guan, W.; Zhao, G.; Yi, W.; Liu, Z.J.; Wang, P.G. Altered architecture of substrate binding region defines the unique specificity of UDP-GalNAc 4-epimerases (2011), Protein Sci., 20, 856-866.
[Beerens 2013] Beerens, K.; Soetaert, W.; Desmet, T. Characterization and mutational analysis of the UDP-Glc(NAc) 4-epimerase from Marinithermus hydrothermalis (2013), Appl. Microbiol. Biotechnol., 97, 7733-7740.
[Bhatt 2011b] Bhatt, V.S.; Guan, W.; Xue, M.; Yuan, H.; Wang, P.G. Insights into role of the hydrogen bond networks in substrate recognition by UDP-GalNAc 4-epimerases (2011), Biochem. Biophys. Res. Commun., 412, 232-237.
[Cunneen 2013] Cunneen, M.M.; Liu, B.; Wang, L.; Reeves, P.R. Biosynthesis of UDP-GlcNAc, UndPP-GlcNAc and UDP-GlcNAcA involves three easily distinguished 4-epimerase enzymes, Gne, Gnu and GnaB (2013), PLoS ONE, 8, e67646.
[Zhu 2018] Zhu, H.M.; Sun, B.; Li, Y.J.; Meng, D.H.; Zheng, S.; Wang, T.T.; Wang, F.S.; Sheng, J.Z. KfoA, the UDP-glucose-4-epimerase of Escherichia coli strain O5 K4 H4, shows preference for acetylated substrates (2018), Appl. Microbiol. Biotechnol., 102, 751-761 .
[Shin 2015] Shin, S.; Choi, J.; Di Luccio, E.; Lee, Y.; Lee, S.; Lee, S.; Lee, S.; Lee, D. The structural basis of substrate promiscuity in UDP-hexose 4-epimerase from the hyperthermophilic Eubacterium Thermotoga maritima (2015), Arch. Biochem. Biophys., 585, 39-51 .
[Wen 2014] Wen, Y.; Qin, J.; Deng, Y.; Wang, H.; Magdalou, J.; Chen, L. The critical role of UDP-galactose-4-epimerase in osteoarthritis modulating proteoglycans synthesis of the articular chondrocytes (2014), Biochem. Biophys. Res. Commun., 452, 906-911 .
[Chen 2018] Chen, L.L.; Han, D.L.; Zhai, Y.F.; Wang, J.H.; Wang, Y.F.; Chen, M. Characterization and mutational analysis of two UDP-galactose 4-epimerases in Streptococcus pneumoniae TIGR4 (2018), Biochemistry (Moscow), 83, 37-44 .
[Beerens 2015] Beerens, K.; Soetaert, W.; Desmet, T. UDP-hexose 4-epimerases a view on structure, mechanism and substrate specificity (2015), Carbohydr. Res., 414, 8-14 .
[Dadashipour 2018] Dadashipour, M.; Iwamoto, M.; Hossain, M.M.; Akutsu, J.I.; Zhang, Z.; Kawarabayasi, Y. Identification of a direct biosynthetic pathway for UDP-N-acetylgalactosamine from glucosamine-6-phosphate in thermophilic crenarchaeon Sulfolobus tokodaii (2018), J. Bacteriol., 200, e00048-18 .